MNXR181106: alcohol dehydrogenase [NAD(P)+]

Reaction: (1R,2R,4R)-dihydrocarveol (MNXM1108229) + NADP(+) (MNXM5) = (2E)-geranial (MNXM1368412) + H(+) (MNXM1) + NADPH (MNXM738702)
Mass and charge balanced.
Compounds:
- (1R,2R,4R)-dihydrocarveol (MNXM1108229; chebi:149), C10H18O, charge 0, SMILES C=C(C)[C@@H]1CC[C@@H](C)[C@H](O)C1
- NADP(+) (MNXM5; chebi:58349), C21H25N7O17P3, charge -3, SMILES NC(=O)C1=CC=C[N+]([C@@H]2O[C@H](COP(=O)([O-])OP(=O)([O-])OC[C@H]3O[C@@H](N4C=NC5=C4N=CN=C5N)[C@H](OP(=O)([O-])[O-])[C@@H]3O)[C@@H](O)[C@H]2O)=C1
- (2E)-geranial (MNXM1368412; chebi:16980), C10H16O, charge 0, SMILES CC(C)=CCC/C(C)=C/C=O
- H(+) (MNXM1; mnx:PROTON), H, charge 1, SMILES [H+]
- NADPH (MNXM738702; chebi:57783), C21H26N7O17P3, charge -4, SMILES NC(=O)C1=CN([C@@H]2O[C@H](COP(=O)([O-])OP(=O)([O-])OC[C@H]3O[C@@H](N4C=NC5=C4N=CN=C5N)[C@H](OP(=O)([O-])[O-])[C@@H]3O)[C@@H](O)[C@H]2O)C=CC1
EC numbers: 1.1.1.71 (alcohol dehydrogenase [NAD(P)(+)])

The same reaction in each source database:
- ModelSEED rxn35770 (alcohol dehydrogenase [NAD(P)+]; ALCOHOL-DEHYDROGENASE-NADP+-RXN.c.metaexp.CPD-10027_GERANIAL_NADP_NADPH; alcohol dehydrogenase [NAD(P)]; alcohol:NAD(P)+ oxidoreductase; aldehyde reductase (NADPH/NADH); retinal reductase): NADP + (1R,2R,4R)-Dihydrocarveol = NADPH + H+ + Geranial
